MNXR203378: reaction in the MetaNetX namespace

Reaction: restrictinol + H(+) + glycine = restricticin + H2O
Mass and charge balanced.
Compounds:
- restrictinol (MNXM1411894; chebi:231923), C17H28O3, charge 0, SMILES CCC/C=C/C=C/C=C(\C)[C@@H]1OC[C@H](C)[C@H](OC)[C@H]1O
- H(+) (MNXM1; mnx:PROTON), H, charge 1, SMILES [H+]
- glycine (MNXM29; chebi:57305), C2H5NO2, charge 0, SMILES [NH3+]CC(=O)[O-]
- restricticin (MNXM1411895; chebi:231924), C19H32NO4, charge 1, SMILES CCC/C=C/C=C/C=C(\C)[C@@H]1OC[C@H](C)[C@H](OC)[C@H]1OC(=O)C[NH3+]
- H2O (WATER; mnx:WATER), H2O, charge 0, SMILES [H]O[H]

The same reaction in each source database:
- Rhea 81535: restrictinol + glycine + H(+) = restricticin + H2O
